Pmvk: innate immunity interactions
Curated in InnateDB. Organism: Mus musculus.

- Eed interacts with Pmvk (physical association). coimmunoprecipitation, stem cell, embryo, PMID 24457600; affinity chromatography technology, PMID 24457600